Pathway figure: Schematic diagram of EGFR-invadopodia signaling pathways altered by Abl inhibition in HNSCC
Paper: Ableson Kinases Negatively Regulate Invadopodia Function and Invasion in Head and Neck Squamous Cell Carcinoma by Inhibiting an HB-EGF Autocrine Loop. Karen E. Hayes, et al. Oncogene. ;32(40):4766-4777. PMC3896120, F8
Automatic matches of the figure's words to Homo sapiens gene names (unchecked): HBEGF, SRC, EGFR

Caption: Schematic diagram of EGFR-invadopodia signaling pathways altered by Abl inhibition in HNSCC. (a) The current invadopodia pathway depicting EGFR activation to cortactin phosphorylation as primarily determined in breast cancer cell lines. EGFR activation increases Src and Erk1/2 kinase activity, where Src stimulates Abl/Arg activation resulting in direct Abl/Arg cortactin tyrosine phosphorylation, while Erk1/2 directly phosphorylates cortactin S405/418. (b) In HNSCC, inhibition of Abl/Arg results in increased activation of EGFR through elevated HB-EGF synthesis and shedding, resulting in autocrine EGFR hyperstimulation. This leads to elevated Src activity that bypasses Abl/Arg and directly phosphorylates cortactin. Erk1/2 activation is also increased under these conditions, where the combined effect of enhanced Src and Erk1/2 activation increases cortactin phosphorylation and correlates with elevated HNSCC-mediated ECM degradation and invasion.
